Curated chemical-gene interactions, Comparative Toxicogenomics Database
Organism: Mus musculus

The compound results in decreased expression of mRNA:
- Apod, Cdh1, Cdk4, Cyp26b1, Dnmt3b, E2f1, Esr1, Esr2, Fhit, Igf2, Pcna, Pten, Ptger1, Ptger2, Ptger4, Ptgs2, Rarb, Rassf1, Rb1, Rxrg, Scgb1a1, Stat1 (PMID 17849452)

The compound results in increased expression of mRNA:
- Ccnd1, Dnmt3a, Ereg, Kng1, Myc, Ptger3, Sftpc (PMID 17849452)
- Birc5, Casp3, Ccnb2 (PMID 17163412)

The compound results in decreased expression of protein:
- Cdkn1a, Cdkn1b (PMID 12117777)
- Cyp2e1 (PMID 11134547)

The compound results in increased mutagenesis of gene:
- Ctnnb1 (PMID 10467420)
- Kras (PMID 20205516)

The compound results in decreased activity of protein:
- Cyp2e1 (PMID 11134547)

The compound results in decreased methylation of protein:
- Igf2 (PMID 15824018)

Interactions in context:
- Budesonide inhibits the reaction [the compound results in decreased expression of CDKN1A protein] (PMID 12117777)
- Budesonide inhibits the reaction [the compound results in decreased expression of CDKN1B protein] (PMID 12117777)
- CYP2E1 protein affects the metabolism of the compound (PMID 11181492)
- CYP2E1 protein affects the oxidation of the compound (PMID 20205516)
- diallyl sulfone inhibits the reaction [CYP2E1 protein affects the oxidation of the compound] (PMID 17341656)
- [diallyl sulfone results in decreased activity of CYP2E1 protein] which affects the susceptibility to the compound (PMID 20205516)
- Budesonide inhibits the reaction [the compound results in decreased methylation of IGF2 protein] (PMID 15824018)
- diallyl sulfone inhibits the reaction [the compound results in increased mutagenesis of KRAS gene] (PMID 20205516)

Compound: vinyl carbamate (MeSH C017963)
